Pathway figure: Proposed model of the time-dependent effects of 10 Gy irradiation in mouse cortex NSPC cultures
Paper: X-ray irradiated cultures of mouse cortical neural stem/progenitor cells recover cell viability and proliferation with dose-dependent kinetics. Valerio Licursi, et al. Sci Rep. 2020;10:6562. PMC7162981, Figure 8
Text mining of the figure suggests these Homo sapiens genes: BAX, GADD45A, GFAP

Caption: Proposed model of the time-dependent effects of 10 Gy irradiation in mouse cortex NSPC cultures. Exposure of mouse cortex NSPC cultures to high X-ray levels causes a rapid increase of γH2AX foci and p53 pathway gene expression levels within few hours, followed by an early cell cycle arrest in G2/M and a later arrest in G1. By 24 h post-irradiation, significant apoptosis and upregulation of differentiation markers (e.g. Gfap) ensues, but the surviving cells are able to mitigate DNA damage and the transcriptional changes in p53 pathway and differentiation genes, restoring normal viability and proliferation rates. The dashed arrow between 24 h and 8d indicate that a phenotypic recovery of irradiated NSPCs takes places between these time points, but the exact timing was not characterized. See text for further details.
